2-amino-4-phosphonobutyric acid
organism not stated, Comparative Toxicogenomics Database, MeSH C012729

2-amino-4-phosphonobutyric acid binds to protein:
- GRM4, GRM8 (PMID 17602546)

Interactions in context:
- 2-amino-4-phosphonobutyric acid binds to and results in increased activity of GRM4 protein (PMID 16806298)
